Cabin1: innate immunity interactions
Curated in InnateDB. Organism: Mus musculus.

Complex of 291 interactors (physical association; G3bp1 rna, Mug1 rna, Sepsecs rna, Kif24 rna, Rtn3 rna, Tmem210 rna, Bpifb5 rna, Bcas1 rna, Mamld1 rna, 4933411K16Rik rna, Mfge8 rna, Tead3 rna, Cope rna, P4htm rna, Dnttip1 rna, Rab11fip2 rna, Dnajc10 rna, Src rna, Fbxo28 rna, Fstl4 rna, Mrpl15 rna, Zc3h10 rna, Mob3b rna, Mt4 rna, Bdkrb1 rna, Hmox1 rna, 6030452D12Rik rna, Ubr3 rna, Ikbke rna, Ctnna1 rna, Dcaf7 rna, Kndc1 rna, Camk1g rna, Dcaf5 rna, Hira rna, Ranbp2 rna, Kpnb1 rna, Mink1 rna, BC025446 rna, 1700019G17Rik rna, Ddx17 rna, Taar9 rna, Pgf rna, Mapk8ip2 rna, Rps2 rna, Slc25a4 rna, Chid1 rna, Slc25a1 rna, Pycrl rna, Tmprss3 rna, Gm6460 rna, Draxin rna, Tnxb rna, Fus rna, Rangap1 rna, Stk17b rna, Gtpbp6 rna, Fgfr4 rna, Miox rna, 2310061C15Rik rna, Tnrc6c rna, Nlrc5 rna, Epn1 rna, Dlst rna, Neu1 rna, Asb13 rna, Rere rna, Luc7l2 rna, Srsf1 rna, Ccnc rna, Ebf4 rna, Chd4 rna, Mknk2 rna, Hadh rna, Scarf2 rna, 2310036O22Rik rna, Acsf2 rna, Cxcr4 rna, Ddi2 rna, Mtch2 rna, Zfp692 rna, Ifngr2 rna, March6 rna, Rundc3a rna, Snhg3 rna, Kpna2 rna, Sox15 rna, BC005537 rna, Hdac10 rna, Pcsk7 rna, Npm3 rna, Pfkl rna, Gabarap rna, Serpina10 rna, Ddx51 rna, Sdk2 rna, Csnk1g2 rna, Pi4ka rna, Rnf115 rna, Sumo3 rna, Gnpat rna, Masp2 rna, Tbrg4 rna, Vamp2 rna, Sdf2l1 rna, Alg9 rna, Cth rna, Parvg rna, Tssk5 rna, Sh3rf1 rna, Zranb2 rna, Sec24c rna, Recql5 rna, Psmd6 rna, Parl rna, Rsl24d1 rna, Rnf5 rna, Mdn1 rna, Rab4b rna, Rexo1 rna, Thumpd3 rna, Atp13a2 rna, Pou2af1 rna, Timm23 rna, Chd3 rna, Tmbim6 rna, Ifrd2 rna, Srsf5 rna, Gnas rna, Smg5 rna, Hnrnpab rna, Mal rna, Pex19 rna, Srpr rna, Rnf4 rna, Olfr1163 rna, Traf2 rna, Bap1 rna, Aspa rna, Shisa5 rna, Acaca rna, Ddx50 rna, Olfr684 rna, Rbx1 rna, Coq6 rna, Dtnb rna, Eif4g1 rna, Morc2a rna, Opn5 rna, Anapc2 rna, Lrrc33 rna, Rabggtb rna, Pdia6 rna, Tcf3 rna, Glt8d1 rna, Wdr61 rna, Inhbb rna, Adnp2 rna, Ilf3 rna, Ubp1 rna, Ranbp3 rna, R3hdm1 rna, Mcm7 rna, Xrn2 rna, Hiat1 rna, Mcm4 rna, Pa2g4 rna, P2rx4 rna, Dand5 rna, Slc29a1 rna, Elovl1 rna, Ccna2 rna, Rbm38 rna, Dtymk rna, Appbp2 rna, ORF61 rna, Mef2d rna, Mkrn1 rna, Tkt rna, Ddx49 rna, Dgkz rna, Amy1 rna, Nat10 rna, Ankzf1 rna, Cabin1 rna, Ptp4a2 rna, Lactb2 rna, Pml rna, Imp3 rna, Polr2d rna, Bst2 rna, Emd rna, 2010204K13Rik rna, D4Wsu53e rna, Lrrc71 rna, Rcl1 rna, Arhgap23 rna, Ahcy rna, Bhlhe40 rna, Cyb5r1 rna, Bag3 rna, Ivns1abp rna, Lphn1 rna, Ak2 rna, Spcs3 rna, Tug1 rna, Nedd8 rna, B4galt1 rna, Pitpnm2 rna, 2410001C21Rik rna, Actc1 rna, Rasal1 rna, Rnf123 rna, TDPOZ1 rna, 1300001I01Rik rna, Xrcc6bp1 rna, Rer1 rna, Cyb5b rna, Pcnp rna, Stmn1 rna, Nup62 rna, Gna11 rna, Ncapd2 rna, Dpp7 rna, Vipas39 rna, Arfgap1 rna, Cd72 rna, Mll2 rna, Klhdc2 rna, Mll3 rna, Rmnd1 rna, 2810008D09Rik rna, Wdr77 rna, Slc35c2 rna, Tlk2 rna, Pdcd6 rna, Irf3 rna, Rgl2 rna, Rrnad1 rna, Clk1 rna, BC005624 rna, Zcchc17 rna, Fermt3 rna, Dync1li1 rna, Ing4 rna, Ace rna, Mettl22 rna, Tef rna, Dnaja3 rna, Pafah1b3 rna, Pdcd11 rna, Atp2a1 rna, Sall1 rna, Ctsa rna, Atg4d rna, Rbm6 rna, Slc25a12 rna, Psmb7 rna, Dctn2 rna, Ino80 rna, Chtop rna, Fbxl3 rna, Bmi1 rna, Csnk1d rna, Arl1 rna, Clcn4-2 rna, Tuba3a rna, Oxct1 rna, Trim25 rna, Tbc1d23 rna, Pnp rna, Mbtd1 rna, Trim11 rna, Akt3 rna, Kif1c rna, Prpsap1 rna, Smap2 rna, Larp1 rna, Olfr456 rna, Supt4h1 rna, Spata2 rna, Uhrf1bp1l rna, Sae1 rna). rna immunoprecipitation, B cell, spleen, PMID 23553835